# RPAIN
Organism: Homo sapiens
Identifier: Q86UA6
Protein name: RPA-interacting protein

Regulation collected from pathway and interaction resources:
- CASP8 (Caspase-8) inhibits RPAIN [KEGG, SPIKE; PMID 12887920]
- HSP90AA1 (Heat shock protein HSP 90-alpha) activates RPAIN [KEGG, SPIKE; PMID 14743216]
- Signalling regulators without a cited paper, each activates RPAIN: BIRC2, CYLD, EIF2AK1, EIF2AK2, ERBIN, SLC25A32, SLC39A3, SQSTM1, TMPO, TNFRSF10B, USP16, USP21 [KEGG]
- STAT6 (Signal transducer and activator of transcription 6) regulates transcription of RPAIN [PAZAR; PMID 21828071]
- Binding partners, no direction known: STAT1 [KEGG]

Intercellular roles and location: intracellular